Target: MIEF2
Organism: Homo sapiens
Identifier: Q96C03
Protein name: Mitochondrial dynamics protein MID49

Regulation collected from pathway and interaction resources:
- FOXP3 (Forkhead box protein P3) regulates transcription of MIEF2 [HTRIdb; PMID 20554955]
- Binding partners, no direction known: DNM1L [HINT, IntAct, Lit-BM-17; PMID 21508961, 23530241, 29464060, 29899447]; PSMF1 [HPRD, SPIKE; PMID 16189514, 16713569]; RABAC1 [HPRD, HuRI, IntAct, SPIKE; PMID 16189514, 19060904, 16713569]; UBQLN1 [HPRD, IntAct, SPIKE; PMID 16189514, 25416956, 16713569]; UBQLN4 [HPRD, SPIKE; PMID 16713569]

Intercellular roles and location: intracellular, transmembrane, transmembrane predicted